methylwyosine biosynthesis (MetaCyc pathway; reactions matched in BKMS-react)

- tRNA 4-demethylwyosine synthase (AdoMet-dependent) (EC 4.1.3.44) [Homo sapiens TYW1B, TYW1; Mus musculus Tyw1; Saccharomyces cerevisiae S288C TYW1; Arabidopsis thaliana TYW1]: N1-methylguanine37 in tRNAPhe + pyruvate + S-adenosyl-L-methionine = 4-demethylwyosine37 in tRNAPhe + L-methionine + 5'-deoxyadenosine + CO2 + H2O
   note: natural substrates, nucleotide
   ids: MetaCyc RXN-14516; BRENDA BR50763
- tRNA (guanine37-N1)-methyltransferase (EC 2.1.1.228) [Homo sapiens TRMT5; Mus musculus Trmt5; Saccharomyces cerevisiae S288C TRM5; Escherichia coli K-12 trmD; Arabidopsis thaliana At3g56120, At4g27340; Bacillus subtilis subsp. subtilis str. 168 trmD]: S-adenosyl-L-methionine + guanine37 in tRNAPhe = S-adenosyl-L-homocysteine + N1-methylguanine37 in tRNAPhe
   note: natural substrates, nucleotide
   ids: MetaCyc RXN-14517; BRENDA BS454612
-  (EC 2.1.1): S-adenosyl-L-methionine + 4-demethylwyosine37 in tRNAPhe = isowyosine37 in tRNAPhe + S-adenosyl-L-homocysteine + H+
   note: natural substrates, nucleotide
   ids: MetaCyc RXN-14526
-  (EC 2.1.1): S-adenosyl-L-methionine + isowyosine37 in tRNAPhe = 7-methylwyosine37 in tRNAPhe + S-adenosyl-L-homocysteine + H+
   note: natural substrates, nucleotide
   ids: MetaCyc RXN-14527
Gene names in square brackets are Swiss-Prot proteins with that EC number.